EC 2.4.1.B7: ursodeoxycholate N-acetylglucosaminyltransferase (BRENDA)
Reaction: UDP-N-acetyl-D-glucosamine + ursodeoxycholate = UDP + 7beta-(N-acetyl-D-glucosaminyl)-ursodeoxycholate
Class: Transferases > Glycosyltransferases > Hexosyltransferases
Synonyms: UDP glycosyltransferase 3A1, UGT3A1

Protein in Homo sapiens: studied in [Mackenzie 2008, Meech 2012]
Natural substrates and products in Homo sapiens: UDP-N-acetyl-D-glucosamine + ursodeoxycholate -> UDP + 7beta-(N-acetyl-D-glucosaminyl)-ursodeoxycholate (i.e. 3',7'-dihydroxy-5'-cholanoic acid. Important role in the metabolism and elimination of ursodeoxycholic acid) [Mackenzie 2008]
Substrates and products in Homo sapiens: also transfers N-acetyl-D-glucosamine to 17alpha-estradiol, 17beta-estradiol, 4-nitrophenol and 1-naphthol [Mackenzie 2008]; UDP-N-acetyl-D-glucosamine + ursodeoxycholate -> UDP + 7beta-(N-acetyl-D-glucosaminyl)-ursodeoxycholate (i.e. 3',7'-dihydroxy-5'-cholanoic acid. The enzyme uses ursodeoxycholic acid and UDP N-acetylglucosamine in preference to other primary and secondary bile acids, and other UDP sugars such as UDP glucose, UDP glucuronic acid, UDP galactose, and UDP xylose) [Mackenzie 2008]; UDP-D-glucose + ursodeoxycholate -> UDP + 7beta-D-glucosyl-ursodeoxycholate [Meech 2012]; UDP-N-acetyl-D-glucosamine + ursodeoxycholate -> UDP + 7beta-(N-acetyl-D-glucosaminyl)-ursodeoxycholate [Meech 2012]
KM in Homo sapiens: 0.049 mM for ursodeoxycholate (pH 7.5, 37°C) [Mackenzie 2008]; 0.00175 mM for UDP-D-glucose (wild-type, pH 7.5, 37°C) [Meech 2012]; 0.015 mM for UDP-D-glucose (mutant N391F, pH 7.5, 37°C) [Meech 2012]; 0.065 mM for UDP-N-acetyl-D-glucosamine (wild-type, pH 7.5, 37°C) [Meech 2012]
Function in Homo sapiens: physiological function (multispecies sequence analysis reveals that only primates possess UGT3A sequences containing residue Asn391, suggesting that other mammals may not have the capacity to N-acetylglucosaminidate small molecules. In support of this hypothesis, Asn391-containing UGT3A forms from two non-human primates are found to use UDP-GlcNAc, whereas UGT3A isoforms from non-primates can could not use this sugar donor) [Meech 2012]
Source tissue in Homo sapiens: gastrointestinal tract (poor activity) [Mackenzie 2008]; kidney [Mackenzie 2008]; liver [Mackenzie 2008]
Variants in Homo sapiens: C121G (a polymorphic UGT3A1 variant containing a C121G substitution is catalytically inactive) [Mackenzie 2008]; N391F (residue N391 is necessary for utilization of UDP-GlcNAc as substrate. Mutation N391F in UGT3A1 enhances its ability to utilize UDP-Glc and completely inhibits its ability to use UDP-GlcNAc. An analysis of homology models docked with UDP-sugar donors indicates that N391 in UGT3A1 is able to accommodate the N-acetyl group on C2 of UDP-GlcNAc so that the anomeric carbon atom C1 is optimally situated for catalysis involving residue His35. Replacement of Asn with Phe at position 391 disrupts this catalytically productive orientation of UDP-GlcNAc but allows a more optimal alignment of UDP-Glc for sugar donation) [Meech 2012]
Subunits in Homo sapiens: x * 53000, SDS-PAGE [Mackenzie 2008]
Molecular weight in Homo sapiens: 53000 Da (x * 53000, SDS-PAGE) [Mackenzie 2008]
pH optimum in Homo sapiens: 7.5 (assay at) [Mackenzie 2008]
Temperature optimum in Homo sapiens: 37 °C (assay at) [Mackenzie 2008]
Crystal structure in Homo sapiens: analysis of homology models docked with UDP-sugar donors indicates that residue N391 in UGT3A1 is able to accommodate the N-acetyl group on C2 of UDP-GlcNAc so that the anomeric carbon atom C1 is optimally situated for catalysis involving residue His35. Replacement of Asn with Phe at position 391 disrupts this catalytically productive orientation of UDP-GlcNAc but allows a more optimal alignment of UDP-Glc for sugar donation [Meech 2012]
Cloning in Homo sapiens: expression in HEK293T cells [Mackenzie 2008]
Application in Homo sapiens: medicine (important role in therapies for ameliorating the symptoms of cholestasis or for dissolving gallstones) [Mackenzie 2008]
Names used in Homo sapiens: UDP glycosyltransferase 3A1 [Mackenzie 2008]; UGT3A1 [Mackenzie 2008, Meech 2012]

Protein in Pan troglodytes: studied in [Meech 2012]
Substrates and products in Pan troglodytes: UDP-N-acetyl-D-glucosamine + ursodeoxycholate -> UDP + 7beta-(N-acetyl-D-glucosaminyl)-ursodeoxycholate [Meech 2012]
Function in Pan troglodytes: physiological function (multispecies sequence analysis reveals that only primates possess UGT3A sequences containing residue Asn391, suggesting that other mammals may not have the capacity to N-acetylglucosaminidate small molecules. In support of this hypothesis, Asn391-containing UGT3A forms from two non-human primates are found to use UDP-GlcNAc, whereas UGT3A isoforms from non-primates can could not use this sugar donor) [Meech 2012]
Names used in Pan troglodytes: UGT3A1 [Meech 2012]

References:
[Mackenzie 2008] Mackenzie, P.I.; Rogers, A.; Treloar, J.; Jorgensen, B.R.; Miners, J.O.; Meech, R. Identification of UDP glycosyltransferase 3A1 as a UDP N-Acetylglucosaminyltransferase (2008), J. Biol. Chem., 283, 36205-36210.
[Meech 2012] Meech, R.; Rogers, A.; Zhuang, L.; Lewis, B.C.; Miners, J.O.; Mackenzie, P.I. Identification of residues that confer sugar selectivity to UDP-glycosyltransferase 3A (UGT3A) enzymes (2012), J. Biol. Chem., 287, 24122-24130.